CORO2A (Homo sapiens): relations recorded in Comparative Toxicogenomics Database
Gene-to-gene relations here were derived automatically, often by joining two papers through a shared chemical. They need not mean that one gene acts on the other.

CORO2A has its expression controlled by INS [PMID 28628672]; NOG [PMID 27188386]; PPARA [PMID 19710929].
CORO2A is affected by 17beta-hydroxy-5alpha-androstan-3-one [PMID 29581250]; 3-isobutyl-1-methyl-7H-xanthine [PMID 28628672]; 4,4'-sulfonyldiphenol [PMID 28628672]; 8-Br-cAMP [PMID 22079614]; Arsenic Trioxide [PMID 26705709]; Lactic Acid [PMID 30851411]; N(alpha)-methyl-L-tryptophan [PMID 31054353]; Resveratrol [PMID 19167446]; S-(1,2-dichlorovinyl)-L-cysteine [PMID 35811015]; aflatoxin B1 [PMID 27153756]; all-trans-retinoic acid [PMID 23724009, 23830798, 33167477]; amiodarone [PMID 19774075]; aristolochic acid A [PMID 33212167]; atrazine [PMID 22378314]; benzo[a]pyrene [PMID 22316170, 26238291, 27901495]; benzo[e]pyrene [PMID 30157460]; bis(2-ethylhexyl) phthalate [PMID 31163220]; cisplatin [PMID 27392435]; copper(II) sulfate [PMID 19549813]; coumestrol [PMID 19167446]; cyclosporin A [PMID 25562108]; dexamethasone [PMID 28628672]; dioxygen [PMID 24236059]; dorsomorphin [PMID 27188386]; entinostat [PMID 26272509, 27188386].
CORO2A is affected by hydrogen peroxide [PMID 20044591]; indometacin [PMID 28628672]; lipopolysaccharide [PMID 35811015]; menadione [PMID 20044591]; methapyrilene [PMID 30157460]; ozone [PMID 35430440]; panobinostat [PMID 26272509, 27188386]; phenobarbital [PMID 19159669]; phenylmercury acetate [PMID 26272509, 27188386]; pirinixic acid [PMID 19710929]; quercetin [PMID 21632981]; silicon dioxide [PMID 25895662]; temozolomide [PMID 31758290]; trichostatin A [PMID 15901671, 24935251, 26272509, 27188386]; valproic acid [PMID 15901671, 19101580, 23179753, 24383497, 24935251, 25979313 and 4 more]; vorinostat [PMID 26272509, 27188386].